Organism: Homo sapiens
Source: CancerGeneCensus, cancer syndrome

Members (2):
ASPM, PTCH1

Category: nevoid basal cell carcinoma syndrome